# B-cell activation
Organism: Homo sapiens
SIGNOR pathway: SIGNOR-B-cell

Causal relations, from stimulus to outcome:
1. CD79A (B-cell antigen receptor complex-associated protein alpha chain) is a component of BCR-Ml (complex).
  Evidence (PMID 32323266; Homo sapiens, B-lymphocyte): BCR consists of a pair of identical immunoglob- ulin heavy (IgH) and light (IgL) chains. though membrane BCR per se is not able to transduce downstream signaling, it does so by making BCR complex with CD79. The extracellular portion of the BCR is non-covalently coupled to a disulfide-linked heterodimer of the CD79A and CD79B. This association allows expression of BCR on the plasma membrane and BCR internalization after antigen recognition.
2. CD79A is a component of BCR-Dk (complex).
  Evidence (PMID 32323266; Homo sapiens, B-lymphocyte): BCR consists of a pair of identical immunoglob- ulin heavy (IgH) and light (IgL) chains. though membrane BCR per se is not able to transduce downstream signaling, it does so by making BCR complex with CD79. The extracellular portion of the BCR is non-covalently coupled to a disulfide-linked heterodimer of the CD79A and CD79B. This association allows expression of BCR on the plasma membrane and BCR internalization after antigen recognition.
3. CD79A is a component of BCR-Mk (complex).
  Evidence (PMID 32323266; Homo sapiens, B-lymphocyte): BCR consists of a pair of identical immunoglob- ulin heavy (IgH) and light (IgL) chains. though membrane BCR per se is not able to transduce downstream signaling, it does so by making BCR complex with CD79. The extracellular portion of the BCR is non-covalently coupled to a disulfide-linked heterodimer of the CD79A and CD79B. This association allows expression of BCR on the plasma membrane and BCR internalization after antigen recognition.
4. CD79A is a component of BCR-Dl (complex).
  Evidence (PMID 32323266; Homo sapiens, B-lymphocyte): BCR consists of a pair of identical immunoglob- ulin heavy (IgH) and light (IgL) chains. though membrane BCR per se is not able to transduce downstream signaling, it does so by making BCR complex with CD79. The extracellular portion of the BCR is non-covalently coupled to a disulfide-linked heterodimer of the CD79A and CD79B. This association allows expression of BCR on the plasma membrane and BCR internalization after antigen recognition.
5. CD79B (B-cell antigen receptor complex-associated protein beta chain) is a component of BCR-Dl (complex).
  Evidence (PMID 32323266; Homo sapiens, B-lymphocyte): BCR consists of a pair of identical immunoglob- ulin heavy (IgH) and light (IgL) chains. though membrane BCR per se is not able to transduce downstream signaling, it does so by making BCR complex with CD79. The extracellular portion of the BCR is non-covalently coupled to a disulfide-linked heterodimer of the CD79A and CD79B. This association allows expression of BCR on the plasma membrane and BCR internalization after antigen recognition.
6. CD79B is a component of BCR-Dk (complex).
  Evidence (PMID 32323266; Homo sapiens, B-lymphocyte): BCR consists of a pair of identical immunoglob- ulin heavy (IgH) and light (IgL) chains. though membrane BCR per se is not able to transduce downstream signaling, it does so by making BCR complex with CD79. The extracellular portion of the BCR is non-covalently coupled to a disulfide-linked heterodimer of the CD79A and CD79B. This association allows expression of BCR on the plasma membrane and BCR internalization after antigen recognition.
7. CD79B is a component of BCR-Ml (complex).
  Evidence (PMID 32323266; Homo sapiens, B-lymphocyte): BCR consists of a pair of identical immunoglob- ulin heavy (IgH) and light (IgL) chains. though membrane BCR per se is not able to transduce downstream signaling, it does so by making BCR complex with CD79. The extracellular portion of the BCR is non-covalently coupled to a disulfide-linked heterodimer of the CD79A and CD79B. This association allows expression of BCR on the plasma membrane and BCR internalization after antigen recognition.
8. CD79B is a component of BCR-Mk (complex).
  Evidence (PMID 32323266; Homo sapiens, B-lymphocyte): BCR consists of a pair of identical immunoglob- ulin heavy (IgH) and light (IgL) chains. though membrane BCR per se is not able to transduce downstream signaling, it does so by making BCR complex with CD79. The extracellular portion of the BCR is non-covalently coupled to a disulfide-linked heterodimer of the CD79A and CD79B. This association allows expression of BCR on the plasma membrane and BCR internalization after antigen recognition.
9. antigen (small molecule) up-regulates the activity of BCR-Mk (complex) by binding.
  Evidence (PMID 32323266; Homo sapiens, B-lymphocyte): The recognition of antigen by the BCR initiates BCR signaling cascade.
10. antigen (small molecule) up-regulates the activity of BCR-Dl (complex) by binding.
  Evidence (PMID 32323266; Homo sapiens, B-lymphocyte): The recognition of antigen by the BCR initiates BCR signaling cascade.
11. antigen (small molecule) up-regulates the activity of BCR-Dk (complex) by binding.
  Evidence (PMID 32323266; Homo sapiens, B-lymphocyte): The recognition of antigen by the BCR initiates BCR signaling cascade.
12. antigen (small molecule) up-regulates the activity of BCR-Ml (complex) by binding.
  Evidence (PMID 32323266; Homo sapiens, B-lymphocyte): The recognition of antigen by the BCR initiates BCR signaling cascade.
13. FYN (Tyrosine-protein kinase Fyn) up-regulates LAT [receptor] by phosphorylation at Tyr220 (SLDGSREyVNVSQEL).
  Evidence (PMID 16938345; Homo sapiens): Both lck and syk, phosphorylate the itam-like motifs on lat at y171y191, which is essential for induction of the interaction of lat with downstream signaling molecules such as grb2, plc-gamma1 and c-cbl, and for activation of mapk-erk.
14. FYN up-regulates the activity of BCR-Ml (complex) by phosphorylation.
  Evidence (PMID 32323266; Homo sapiens, B-lymphocyte): The CD79 molecules contain signaling molecules called immunoreceptor tyrosine-based activation motifs (ITAMs) in their intracellular portion. ITAMs are bound by the SRC kinases such as LYN, FYN and B-lymphoid tyrosine kinase (BLK). The crosslinking of BCR by specific antigens induces phosphorylation of ITAM tyrosines by these SRC kinases.
15. FYN up-regulates the activity of BCR-Mk (complex) by phosphorylation.
  Evidence (PMID 32323266; Homo sapiens, B-lymphocyte): The CD79 molecules contain signaling molecules called immunoreceptor tyrosine-based activation motifs (ITAMs) in their intracellular portion. ITAMs are bound by the SRC kinases such as LYN, FYN and B-lymphoid tyrosine kinase (BLK). The crosslinking of BCR by specific antigens induces phosphorylation of ITAM tyrosines by these SRC kinases.
16. FYN up-regulates the activity of BCR-Dk (complex) by phosphorylation.
  Evidence (PMID 32323266; Homo sapiens, B-lymphocyte): The CD79 molecules contain signaling molecules called immunoreceptor tyrosine-based activation motifs (ITAMs) in their intracellular portion. ITAMs are bound by the SRC kinases such as LYN, FYN and B-lymphoid tyrosine kinase (BLK). The crosslinking of BCR by specific antigens induces phosphorylation of ITAM tyrosines by these SRC kinases.
17. FYN up-regulates the activity of PLCG2 by phosphorylation at Tyr753 (ERDINSLyDVSRMYV).
  Evidence (PMID 7682059; in vitro): The phosphorylation of purified phospholipase C-gamma 1 (PLC-gamma 1) and PLC-gamma 2 by src-family-protein tyrosine kinases (PTKs) P56lck, p53/56lyn, p59hck, p59fyn, and p60src was studied in vitro. All five PTKs phosphorylated PLC-gamma 1 and PLC-gamma 2, suggesting that both PLC-gamma isozymes can be phosphorylated in cells by any of the src-family PTKs in response to the activation of cell surface receptors.
18. FYN up-regulates the activity of BCR-Dl (complex) by phosphorylation.
  Evidence (PMID 32323266; Homo sapiens, B-lymphocyte): The CD79 molecules contain signaling molecules called immunoreceptor tyrosine-based activation motifs (ITAMs) in their intracellular portion. ITAMs are bound by the SRC kinases such as LYN, FYN and B-lymphoid tyrosine kinase (BLK). The crosslinking of BCR by specific antigens induces phosphorylation of ITAM tyrosines by these SRC kinases.
19. LYN (Tyrosine-protein kinase Lyn) up-regulates the activity of PLCG1 by phosphorylation at Tyr771 (IGTAEPDyGALYEGR).
  Evidence (PMID 7682059; in vitro): The phosphorylation of purified phospholipase C-gamma 1 (PLC-gamma 1) and PLC-gamma 2 by src-family-protein tyrosine kinases (PTKs) P56lck, p53/56lyn, p59hck, p59fyn, and p60src was studied in vitro. All five PTKs phosphorylated PLC-gamma 1 and PLC-gamma 2, suggesting that both PLC-gamma isozymes can be phosphorylated in cells by any of the src-family PTKs in response to the activation of cell surface receptors.
20. LYN up-regulates the activity of BCR-Mk (complex) by phosphorylation.
  Evidence (PMID 32323266; Homo sapiens, B-lymphocyte): The CD79 molecules contain signaling molecules called immunoreceptor tyrosine-based activation motifs (ITAMs) in their intracellular portion. ITAMs are bound by the SRC kinases such as LYN, FYN and B-lymphoid tyrosine kinase (BLK). The crosslinking of BCR by specific antigens induces phosphorylation of ITAM tyrosines by these SRC kinases.
21. LYN up-regulates the activity of PLCG2 by phosphorylation at Tyr753 (ERDINSLyDVSRMYV).
  Evidence (PMID 7682059; in vitro): The phosphorylation of purified phospholipase C-gamma 1 (PLC-gamma 1) and PLC-gamma 2 by src-family-protein tyrosine kinases (PTKs) P56lck, p53/56lyn, p59hck, p59fyn, and p60src was studied in vitro. All five PTKs phosphorylated PLC-gamma 1 and PLC-gamma 2, suggesting that both PLC-gamma isozymes can be phosphorylated in cells by any of the src-family PTKs in response to the activation of cell surface receptors.
22. LYN up-regulates the activity of BCR-Dl (complex) by phosphorylation.
  Evidence (PMID 32323266; Homo sapiens, B-lymphocyte): The CD79 molecules contain signaling molecules called immunoreceptor tyrosine-based activation motifs (ITAMs) in their intracellular portion. ITAMs are bound by the SRC kinases such as LYN, FYN and B-lymphoid tyrosine kinase (BLK). The crosslinking of BCR by specific antigens induces phosphorylation of ITAM tyrosines by these SRC kinases.
23. LYN up-regulates the activity of CD19 [receptor] by phosphorylation at Tyr500 (TSLGSQSyEDMRGIL).
  Evidence (PMID 10933394; Mus musculus, B-lymphocyte): Experiments with purified proteins demonstrated that CD19-Y513 was Lyn's initial phosphorylation and binding site. This led to processive phosphorylation of CD19-Y482, which recruited a second Lyn molecule, allowing for transphosphorylation and amplification of Lyn activation Tyrosine phosphorylation of CD19 following BCR and/or CD19 ligation provides Src homology 2 (SH2) recognition motifs that recruit regulatory molecules to the cell surface. CD19 dually phosphorylated at CD19–Y482 and CD19–Y513 binds the tandem SH2 domains of phosphatidylinositol 3-kinase (PI 3-kinase) p85 subuni
24. LYN up-regulates the activity of BCR-Ml (complex) by phosphorylation.
  Evidence (PMID 32323266; Homo sapiens, B-lymphocyte): The CD79 molecules contain signaling molecules called immunoreceptor tyrosine-based activation motifs (ITAMs) in their intracellular portion. ITAMs are bound by the SRC kinases such as LYN, FYN and B-lymphoid tyrosine kinase (BLK). The crosslinking of BCR by specific antigens induces phosphorylation of ITAM tyrosines by these SRC kinases.
25. LYN up-regulates the activity of BCR-Dk (complex) by phosphorylation.
  Evidence (PMID 32323266; Homo sapiens, B-lymphocyte): The CD79 molecules contain signaling molecules called immunoreceptor tyrosine-based activation motifs (ITAMs) in their intracellular portion. ITAMs are bound by the SRC kinases such as LYN, FYN and B-lymphoid tyrosine kinase (BLK). The crosslinking of BCR by specific antigens induces phosphorylation of ITAM tyrosines by these SRC kinases.
26. LYN down-regulates the activity of CD22 by phosphorylation.
  Evidence (PMID 32323266; Homo sapiens, B-lymphocyte): LYN is a BCR-associated SRC kinase involved in the positive regulation of BCR, but it also functions as a negative regulator by phosphorylating the immunoreceptor tyrosine-based inhibitory motifs (ITIMs) of CD22.
27. LYN up-regulates the activity of DOK3 by phosphorylation.
  Evidence (PMID 32323266; Homo sapiens, B-lymphocyte): An adaptor protein Dok-3 mediates the suppressive function of LYN. The Dok-3 phosphorylated by LYN upon BCR stimulation forms a complex with GRB2, which allows it to enter into the signalosome and associate with activation of SHIP protein. This translocation facilitates the efficient inhibition of PLCc2 and SYK from activation, subsequently resulting in the suppression of downstream Ca2+ signaling.
28. BLK (Tyrosine-protein kinase Blk) up-regulates the activity of BCR-Dk (complex) by phosphorylation.
  Evidence (PMID 32323266; Homo sapiens, B-lymphocyte): The CD79 molecules contain signaling molecules called immunoreceptor tyrosine-based activation motifs (ITAMs) in their intracellular portion. ITAMs are bound by the SRC kinases such as LYN, FYN and B-lymphoid tyrosine kinase (BLK). The crosslinking of BCR by specific antigens induces phosphorylation of ITAM tyrosines by these SRC kinases.
29. BLK up-regulates the activity of BCR-Mk (complex) by phosphorylation.
  Evidence (PMID 32323266; Homo sapiens, B-lymphocyte): The CD79 molecules contain signaling molecules called immunoreceptor tyrosine-based activation motifs (ITAMs) in their intracellular portion. ITAMs are bound by the SRC kinases such as LYN, FYN and B-lymphoid tyrosine kinase (BLK). The crosslinking of BCR by specific antigens induces phosphorylation of ITAM tyrosines by these SRC kinases.
30. BLK up-regulates the activity of BCR-Ml (complex) by phosphorylation.
  Evidence (PMID 32323266; Homo sapiens, B-lymphocyte): The CD79 molecules contain signaling molecules called immunoreceptor tyrosine-based activation motifs (ITAMs) in their intracellular portion. ITAMs are bound by the SRC kinases such as LYN, FYN and B-lymphoid tyrosine kinase (BLK). The crosslinking of BCR by specific antigens induces phosphorylation of ITAM tyrosines by these SRC kinases.
31. BLK up-regulates the activity of BCR-Dl (complex) by phosphorylation.
  Evidence (PMID 32323266; Homo sapiens, B-lymphocyte): The CD79 molecules contain signaling molecules called immunoreceptor tyrosine-based activation motifs (ITAMs) in their intracellular portion. ITAMs are bound by the SRC kinases such as LYN, FYN and B-lymphoid tyrosine kinase (BLK). The crosslinking of BCR by specific antigens induces phosphorylation of ITAM tyrosines by these SRC kinases.
32. PTEN (Phosphatidylinositol 3,4,5-trisphosphate 3-phosphatase and dual-specificity protein phosphatase PTEN) down-regulates the activity of PI3K (complex) (indirect).
  Evidence (PMID 18794881; Homo sapiens, neuron): The pten tumour suppressor is a lipid and protein phosphatase that inhibits phosphoinositide 3-kinase (pi3k)-dependent by dephosphorylating phosphatidylinositol 3,4,5-trisphosphate (ptdinsp(3)).
33. PTEN down-regulates the quantity of PIP3 (small molecule) [receptor] by chemical modification.
  Evidence (PMID 11875759; Homo sapiens): PTEN dephosphorylates PI3P, lowering its cellular levels and resulting in the down-regulation of AKT.
34. PIP3 (small molecule) [receptor] up-regulates the activity of PDPK1 by relocalization.
  Evidence (PMID 21798082; Homo sapiens): Pip3 acts in turn as a docking site for two kinases, phosphoinositide-dependent kinase 1 (PDK1) and AKT, and the subsequent phosphorylation of AKT at serine 308 by PDK1, leading to AKT activation.
35. LAT (Linker for activation of T-cells family member 1) [receptor] up-regulates the activity of PLCG1 by binding; regulator modified by phosphorylation:Tyr161;Tyr200.
  Evidence (PMID 11368773; Homo sapiens): By substituting these tyrosine residues in LAT with phenylalanine and by utilizing phosphorylated peptides derived from these sites, we mapped the tyrosine residues in LAT required for the direct interaction and activation of Vav, p85/p110alpha and phospholipase Cgamma1 (PLCgamma1). Our results indicate that Tyr(226) and Tyr(191) are required for Vav binding, whereas Tyr(171) and Tyr(132) are necessary for association and activation of phosphoinositide 3-kinase activity and PLCgamma1 respectively.
36. CD19 (B-lymphocyte antigen CD19) [receptor] up-regulates the activity of PI3K (complex) by binding.
  Evidence (PMID 10201980; Mus musculus, myeloma cell line): Phosphorylation of CD19 Y484 and Y515, and linked activation of phosphatidylinositol 3-kinase, are required for B cell antigen receptor-mediated activation of Bruton's tyrosine kinase.
37. PLCG2 (1-phosphatidylinositol 4,5-bisphosphate phosphodiesterase gamma-2) down-regulates the quantity of 1-phosphatidyl-1D-myo-inositol 4,5-bisphosphate (small molecule) by chemical modification.
  Evidence (PMID 23000145; Homo sapiens): Upon stimulation with various immune receptors, PLCγ2 cleaves the membrane-bound phospholipid phosphatidyl inositol-4, 5-biphosphate (PIP2) into the second messenger molecules inositol-1,4,5-trisphosphate (IP3) and diacylglycerol (DAG).
38. PLCG2 up-regulates the quantity of 1D-myo-inositol 1,4,5-trisphosphate (small molecule) by chemical modification.
  Evidence (PMID 23000145; Homo sapiens): Upon stimulation with various immune receptors, PLCγ2 cleaves the membrane-bound phospholipid phosphatidyl inositol-4, 5-biphosphate (PIP2) into the second messenger molecules inositol-1,4,5-trisphosphate (IP3) and diacylglycerol (DAG).
39. PLCG2 up-regulates the quantity of 1,2-diacyl-sn-glycerol (small molecule) by chemical modification.
  Evidence (PMID 23000145; Homo sapiens): Upon stimulation with various immune receptors, PLCγ2 cleaves the membrane-bound phospholipid phosphatidyl inositol-4, 5-biphosphate (PIP2) into the second messenger molecules inositol-1,4,5-trisphosphate (IP3) and diacylglycerol (DAG).
40. PLCG1 (1-phosphatidylinositol 4,5-bisphosphate phosphodiesterase gamma-1) up-regulates the quantity of 1,2-diacyl-sn-glycerol (small molecule) by chemical modification.
  Evidence (PMID 23140367; Homo sapiens): Phospholipase C (PLC) converts phosphatidylinositol 4,5-bisphosphate (PIP2) to inositol 1,4,5-trisphosphate (IP3) and diacylglycerol (DAG).
41. PLCG1 up-regulates PRKCA by phosphorylation.
  Evidence (PMID 12645577; Homo sapiens): Tnf-alfa binds to tnfr1 and activates pc-plc to induce pkcalfa and c-src activation, leading to tyrosine phosphorylation of ikkbeta at tyr188 and tyr199.
42. CD22 (B-cell receptor CD22) up-regulates the activity of SH2B1 by binding.
  Evidence (PMID 32323266; Homo sapiens, B-lymphocyte): SHP-1 is recruited by the phosphorylated ITIM-bearing receptors such as CD22 and it dephosphorylates proximal BCR signaling molecules such as CD79, SYK, BLNK.
43. DOK3 (Docking protein 3) up-regulates the activity of GRB2 by binding.
  Evidence (PMID 32323266; Homo sapiens, B-lymphocyte): An adaptor protein Dok-3 mediates the suppressive function of LYN. The Dok-3 phosphorylated by LYN upon BCR stimulation forms a complex with GRB2, which allows it to enter into the signalosome and associate with activation of SHIP protein. This translocation facilitates the efficient inhibition of PLCc2 and SYK from activation, subsequently resulting in the suppression of downstream Ca2+ signaling.
44. PI3K (complex: PIK3R1, PIK3CA) up-regulates the quantity of PIP3 (small molecule) [receptor] by chemical modification.
  Evidence (PMID 24647478; Homo sapiens): Stimulation of tyrosine kinase receptors initiates a signaling cascade that activates pi3k. Activated pi3k uses pip2 to generate pip3, 24647478
45. BCR-Mk (complex: Immunoglobulin mu heavy chain, Immunoglobulin kappa light chain, CD79A, CD79B) up-regulates the activity of SYK by binding.
  Evidence (PMID 32323266; Homo sapiens, B-lymphocyte): The tyrosine phosphorylation of the ITAM of CD79 promotes the activation of the non-SRC family tyrosine kinase, spleen tyrosine kinase (SYK), which becomes a key part of a signalosome formed by many other kinases and adaptor proteins. The SYK which is recruited to the phosphorylated CD79- ITAM facilitates the complex formation of B-cell linker protein (BLNK), leading to activation of Bruton's tyrosine kinase (BTK).
46. BCR-Ml (complex: Immunoglobulin mu heavy chain, Immunoglobulin lambda-1 light chain, CD79A, CD79B) up-regulates the activity of SYK by binding.
  Evidence (PMID 32323266; Homo sapiens): The tyrosine phosphorylation of the ITAM of CD79 promotes the activation of the non-SRC family tyrosine kinase, spleen tyrosine kinase (SYK), which becomes a key part of a signalosome formed by many other kinases and adaptor proteins. The SYK which is recruited to the phosphorylated CD79- ITAM facilitates the complex formation of B-cell linker protein (BLNK), leading to activation of Bruton's tyrosine kinase (BTK).
47. BCR-Dk (complex: Immunoglobulin delta heavy chain, Immunoglobulin kappa light chain, CD79A, CD79B) up-regulates the activity of SYK by binding.
  Evidence (PMID 32323266; Homo sapiens): The tyrosine phosphorylation of the ITAM of CD79 promotes the activation of the non-SRC family tyrosine kinase, spleen tyrosine kinase (SYK), which becomes a key part of a signalosome formed by many other kinases and adaptor proteins. The SYK which is recruited to the phosphorylated CD79- ITAM facilitates the complex formation of B-cell linker protein (BLNK), leading to activation of Bruton's tyrosine kinase (BTK).
48. BCR-Dl (complex: Immunoglobulin delta heavy chain, Immunoglobulin lambda-1 light chain, CD79A, CD79B) up-regulates the activity of SYK by binding.
  Evidence (PMID 32323266; Homo sapiens): The tyrosine phosphorylation of the ITAM of CD79 promotes the activation of the non-SRC family tyrosine kinase, spleen tyrosine kinase (SYK), which becomes a key part of a signalosome formed by many other kinases and adaptor proteins. The SYK which is recruited to the phosphorylated CD79- ITAM facilitates the complex formation of B-cell linker protein (BLNK), leading to activation of Bruton's tyrosine kinase (BTK).
49. 1D-myo-inositol 1,4,5-trisphosphate (small molecule) up-regulates PRKCA by chemical activation.
  Evidence (PMID 18593525; Homo sapiens): The hrh1 predominantly couples to g?q/11 proteins, leading to the activation of phospholipase c (plc) and subsequent release of the second messengers inositol trisphosphate (ip3) and diacylglycerol (dag) followed by the activation of pkc and the release of [ca2+]i.
50. 1,2-diacyl-sn-glycerol (small molecule) up-regulates calcium(2+) (small molecule) (indirect).
  Evidence (PMID 18593525; Homo sapiens): Dag and ip3 initiate further signal transduction pathways through activation of protein kinase c (pkc) and intracellular calcium release.
51. 1-phosphatidyl-1D-myo-inositol 4,5-bisphosphate (small molecule) up-regulates the quantity of 1,2-diacyl-sn-glycerol (small molecule) as its precursor.
  Evidence (PMID 23000145; Homo sapiens): Upon stimulation with various immune receptors, PLCγ2 cleaves the membrane-bound phospholipid phosphatidyl inositol-4, 5-biphosphate (PIP2) into the second messenger molecules inositol-1,4,5-trisphosphate (IP3) and diacylglycerol (DAG).
52. 1-phosphatidyl-1D-myo-inositol 4,5-bisphosphate (small molecule) up-regulates the quantity of 1D-myo-inositol 1,4,5-trisphosphate (small molecule) as its precursor.
  Evidence (PMID 23000145; Homo sapiens): Upon stimulation with various immune receptors, PLCγ2 cleaves the membrane-bound phospholipid phosphatidyl inositol-4, 5-biphosphate (PIP2) into the second messenger molecules inositol-1,4,5-trisphosphate (IP3) and diacylglycerol (DAG).
53. PDPK1 (3-phosphoinositide-dependent protein kinase 1) up-regulates PRKCA by phosphorylation.
  Evidence (PMID 15209375; Homo sapiens): One of the most studied events controlled by ptdins(3,4,5)p3, comprises the activation of a of agc family protein kinases, including isoforms of protein kinase b (pkb)/akt, p70 ribosomal s6 kinase (s6k), serum and glucocorticoid-induced protein kinase (sgk) and protein kinase c (pkc), which play crucial roles in regulating physiological processes relevant to metabolism, growth, proliferation and survival. Here, we review recent biochemical, genetic and structural studies on the 3-phosphoinositide-dependent protein kinase-1 (pdk1), which phosphorylates and activates the agc kinase members regulated by pi 3-kinase. We also discuss whether inhibitors of pdk1 might have chemotherapeutic potential in the treatment of cancers in which the pdk1-regulated agc kinases are constitutively activated.
54. PDPK1 up-regulates the activity of MEK1/2 (protein family) by phosphorylation.
  Evidence (PMID 15175348; Homo sapiens, HEK-293 cell): In vitro kinase assay revealed that the direct targets of pdk1 in the mapk pathway were the upstream mapk kinases mek1 and mek2. The identified pdk1 phosphorylation sites in mek1 and mek2 are ser222 and ser226, respectively, and are known to be essential for full activation
55. PDPK1 up-regulates the activity of AKT (protein family) by phosphorylation at Thr308 (KDGATMKtFCGTPEY).
  Evidence (PMID 12808134; Mus musculus): Akt1 and akt2 are phosphorylated and activated by the protein kinase pdk1 at thr-308 or thr-309, respectively, in the activation t-loop, and further activation occurs through phosphorylation at ser-473 or ser-474, respectively. In this paper, we demonstrate that this is indeed the case, and report the purification and initial characterization of a 3 phosphoinositide-dependent protein kinase, pdk1, which activates pkb by phosphorylating it at thr308. Akt is directly phosphorylated and activated by pdk1. Akt/pkb activation requires the phosphorylation of thr308 in the activation loop by the phosphoinositide-dependent kinase 1 (pdk1).
56. SYK (Tyrosine-protein kinase SYK) up-regulates the activity of BTK by phosphorylation at Tyr551 (RYVLDDEyTSSVGSK).
  Evidence (PMID 11226282; Homo sapiens): We have demonstrated that BLNK mediates Syk-dependent Btk activation. In a reconstitution cell system, coexpression of BLNK allows Syk to phosphorylate Btk on its tyrosine 551, leading to the enhancement of Btk activity.
57. SYK up-regulates BLNK by phosphorylation at Tyr178 (LLEDEADyVVPVEDN), Tyr72 (SDDFDSDyENPDEHS).
  Evidence (PMID 12456653; Homo sapiens, B-lymphocyte): The phosphorylation of multiple tyrosine residues not only amplifies plcgamma-mediated signaling but also supports 'cis'-mediated interaction between distinct signaling effectors within a large molecular complex.
58. GRB2 (Growth factor receptor-bound protein 2) up-regulates the activity of INPP5D by binding.
  Evidence (PMID 32323266; Homo sapiens, B-lymphocyte): An adaptor protein Dok-3 mediates the suppressive function of LYN. The Dok-3 phosphorylated by LYN upon BCR stimulation forms a complex with GRB2, which allows it to enter into the signalosome and associate with activation of SHIP protein. This translocation facilitates the efficient inhibition of PLCc2 and SYK from activation, subsequently resulting in the suppression of downstream Ca2+ signaling.
59. SH2B1 (SH2B adapter protein 1) down-regulates the activity of SYK by dephosphorylation.
  Evidence (PMID 32323266; Homo sapiens, B-lymphocyte): SHP-1 is recruited by the phosphorylated ITIM-bearing receptors such as CD22 and it dephosphorylates proximal BCR signaling molecules such as CD79, SYK, BLNK.
60. SH2B1 down-regulates the activity of CD79B by dephosphorylation; target in SIGNOR-C433; SIGNOR-C434; SIGNOR-C435; SIGNOR-C436.
  Evidence (PMID 32323266; Homo sapiens, B-lymphocyte): SHP-1 is recruited by the phosphorylated ITIM-bearing receptors such as CD22 and it dephosphorylates proximal BCR signaling molecules such as CD79, SYK, BLNK.
61. SH2B1 down-regulates the activity of CD79A by dephosphorylation.
  Evidence (PMID 32323266; Homo sapiens): SHP-1 is recruited by the phosphorylated ITIM-bearing receptors such as CD22 and it dephosphorylates proximal BCR signaling molecules such as CD79, SYK, BLNK.
62. SH2B1 down-regulates the activity of BLNK by dephosphorylation.
  Evidence (PMID 32323266; Homo sapiens, B-lymphocyte): SHP-1 is recruited by the phosphorylated ITIM-bearing receptors such as CD22 and it dephosphorylates proximal BCR signaling molecules such as CD79, SYK, BLNK.
63. calcium(2+) (small molecule) up-regulates CALM1 by chemical activation.
  Evidence (PMID 10884684; Homo sapiens): Calmodulin is the best studied and prototypical example of the e-f-hand family of ca2+-sensing proteins. In the event of a transient rise in Ca2+, the Ca2+ ion is coordinated in each Ca2+-binding loop of Ca2+–CaM by seven, primarily carboxylate, ligands. The binding of Ca2+ leads to substantial alterations in the interhelical angles within the E–F hands in each domain and dramatically changes the two domains of CaM to produce more 'open' conformations
64. calcium(2+) (small molecule) up-regulates the activity of Calcineurin (complex) by chemical activation.
  Evidence (PMID 21880741; Homo sapiens): Except for nfat5, nfatc1c4 are activated upon a rise in intracellular ca2+, which stimulates the serine/threonine phosphatase activity of calcineurin the ca2+-calcineurin signal is the most important signal for regulating nfat activation, but the signal that leads to ca2+ influx during neural tube differentiation is still unclear.
65. BTK (Tyrosine-protein kinase BTK) up-regulates the activity of STAT5A [nuclear factor] by phosphorylation at Tyr694 (LAKAVDGyVKPQIKQ).
  Evidence (PMID 11413148; in vitro): Ectopically expressed BTK kinase domain was capable of tyrosine-phosphorylating STAT5A both in vitro and in vivo. BTK-mediated tyrosine phosphorylation of ectopically expressed wild type (but not Tyr(694) mutant) STAT5A enhanced its DNA binding activity.
66. INPP5D (Phosphatidylinositol 3,4,5-trisphosphate 5-phosphatase 1) down-regulates the activity of PLCG2 by dephosphorylation.
  Evidence (PMID 32323266; Homo sapiens, B-lymphocyte): An adaptor protein Dok-3 mediates the suppressive function of LYN. The Dok-3 phosphorylated by LYN upon BCR stimulation forms a complex with GRB2, which allows it to enter into the signalosome and associate with activation of SHIP protein. This translocation facilitates the efficient inhibition of PLCc2 and SYK from activation, subsequently resulting in the suppression of downstream Ca2+ signaling.
67. INPP5D down-regulates the quantity of PIP3 (small molecule) [receptor] by chemical modification.
  Evidence (PMID 12421919; Homo sapiens): Two inositol phosphatases implicated in the degradation of PI(3, 4, 5)P3, namely the 5_ phosphatase Src homology 2 domain containing inositol polyphosphate phosphatase (SHIP) and the 3_ phosphatase and tensin homolog deleted on chromosome ten
68. INPP5D down-regulates the activity of SYK by dephosphorylation.
  Evidence (PMID 32323266; Homo sapiens): An adaptor protein Dok-3 mediates the suppressive function of LYN. The Dok-3 phosphorylated by LYN upon BCR stimulation forms a complex with GRB2, which allows it to enter into the signalosome and associate with activation of SHIP protein. This translocation facilitates the efficient inhibition of PLCc2 and SYK from activation, subsequently resulting in the suppression of downstream Ca2+ signaling.
69. AKT (protein family: AKT1, AKT2, AKT3) up-regulates IKK-complex (complex) by phosphorylation.
  Evidence (PMID 19609947; Homo sapiens, thymoma cell): Although there are likely to be multiple levels of crosstalk between the pi3k-akt and nf-kb pathways, one mechanism has been attributed to direct phosphorylation of the amino acid residue t23 on ikb kinase alfa (ikkalfa) by akt, thereby leading to activation of this kinase upstream of nf-kb akt mediates ikkalpha phosphorylation at threonine 23 akt transiently associates in vivo with ikk and induces ikk activation. Akt mediates ikkalfa phosphorylation at threonine 23.Akt phosphorylates ikkalpha on t23, and this phosphorylation event is a prerequisite for the phosphorylation of p65 at s534 by ikkalpha and beta
70. MEK1/2 (protein family: MAP2K2, MAP2K1) up-regulates ERK1/2 (protein family) by phosphorylation.
  Evidence (PMID 11971971; Homo sapiens): Mapk1 is phosphorylated by map2k1/mek1 and map2k2/mek2 on thr-185 and tyr-187 in response to external stimuli like insulin or ngf. Both phosphorylations are required for activity.
71. CALM1 (Calmodulin-1) up-regulates Calcineurin (complex) by binding.
  Evidence (PMID 11796223; Homo sapiens): Calcium-bound calmodulin associates with calcineurin (cn), releasing the phosphatase from the repressive effects on an autoinhibitory domain.
72. IKK-complex (complex: IKBKB, CHUK, IKBKG) up-regulates NfKb-p65/p50 (complex) [nuclear factor] by phosphorylation.
  Evidence (PMID 15489227; Homo sapiens): Chromatographic fractionation of cell extracts allowed the identification of two distinct enzymatic activities phosphorylating ser-536. Peak 1 represents an unknown kinase, whereas peak 2 contained ikkalpha, ikkbeta, ikkepsilon, and tbk1. collectively, our results provide evidence for at least five kinases that converge on ser-536 of p65 and a novel function for this phosphorylation site in the recruitment of components of the basal transcriptional machinery to the interleukin-8 promoter.
73. Calcineurin (complex: PPP3R1, PPP3CA) up-regulates the activity of NFATC2 [nuclear factor] by dephosphorylation at Ser168 (YREPLCLsPASSGSS).
  Evidence (PMID 11030334; Homo sapiens, HeLa cell): NFAT1 is phosphorylated on fourteen conserved phosphoserine residues in its regulatory domain, thirteen of which are dephosphorylated upon stimulation. Dephosphorylation of all thirteen residues is required to mask a nuclear export signal (NES), cause full exposure of a nuclear localization signal (NLS), and promote transcriptional activity
74. Calcineurin (complex) up-regulates NFATC1 [nuclear factor] by dephosphorylation.
  Evidence (PMID 21880741; Homo sapiens): Calcineurin directly dephosphorylates nfat resulting in the nuclear import of nfat.
75. ERK1/2 (protein family: MAPK3, MAPK1) up-regulates AP1 (complex) [nuclear factor] by phosphorylation at Ser374 (PSSDSLSsPTLLAL).
  Evidence (PMID 12972619; Homo sapiens): In a previous study we have observed that exposure of nih 3t3 cells to pdgf or serum leads to c-fos phosphorylation by erk on specific residues, thr232, thr325, thr331, and ser374, within the cooh-terminal c-fos tad we have recently shown that erk phosphorylates multiple residues within the carboxylterminal transactivation domain (tad) of c-fos, thus resulting in its increased transcriptional activity.
76. STAT5A (Signal transducer and activator of transcription 5A) [nuclear factor] up-regulates Proliferation (phenotype) (indirect).
  Evidence (PMID 10072077; Homo sapiens): Here, we demonstrate that, while lymphoid development is normal, Stat5a/b mutant peripheral T cells are profoundly deficient in proliferation and fail to undergo cell cycle progression or to express genes controlling cell cycle progression
77. NFATC1 (Nuclear factor of activated T-cells, cytoplasmic 1) [nuclear factor] up-regulates Differentiation (phenotype) (indirect).
  Evidence (PMID 11163226; Homo sapiens, B-lymphocyte): In this study, the roles of NFATc1 and NFATc2 in T and B cells were examined. These results further characterize NFAT as a transcription factor family that plays a critical role in the regulation of lymphocyte effector differentiation.
78. NFATC2 (Nuclear factor of activated T-cells, cytoplasmic 2) [nuclear factor] up-regulates Differentiation (phenotype) (indirect).
  Evidence (PMID 11163226; Homo sapiens, B-lymphocyte): In this study, the roles of NFATc1 and NFATc2 in T and B cells were examined. These results further characterize NFAT as a transcription factor family that plays a critical role in the regulation of lymphocyte effector differentiation.
79. NfKb-p65/p50 (complex: NFKB1, RELA) [nuclear factor] up-regulates Proliferation (phenotype) (indirect).
  Evidence (PMID 11359934; Homo sapiens): The nuclear factor-kappaB (NF-kappaB) family of transcription factors has been shown to regulate proliferation in several cell types.
80. NfKb-p65/p50 (complex) [nuclear factor] up-regulates Interferon_Production (phenotype) (indirect).
  Evidence (PMID 20610653; Mus musculus, MEF cell): Type 1 IFNs are induced in a cell type-specific manner through Toll-like receptor and RIG-I-like receptor pathways, both of which activate interferon regulatory factors (IRFs) and nuclear factor _B (NF-_B) transcription factors.
81. NfKb-p65/p50 (complex) [nuclear factor] up-regulates Immune_response (phenotype) (indirect).
  Evidence (PMID 12692549; Homo sapiens): The transcription factors interferon regulatory factor 3 (IRF3) and NF-B are required for the expression of many genes involved in the innate immune response.
82. NfKb-p65/p50 (complex) [nuclear factor] up-regulates Inflammation (phenotype) (indirect).
  Evidence (PMID 20457564; Homo sapiens): The nuclear factor NF-kappaB pathway has long been considered a prototypical proinflammatory signaling pathway, largely based on the role of NF-kappaB in the expression of proinflammatory genes including cytokines, chemokines, and adhesion molecules.
83. AP1 (complex: FOS, JUN) [nuclear factor] up-regulates the activity of NFATC1 [nuclear factor] by binding.
  Evidence (PMID 15928679; Homo sapiens, T-lymphocyte): Activator protein 1 (AP1) proteins are the main transcriptional partners of NFAT during T-cell activation

Genes: AKT1, AKT2, AKT3, BLK, BLNK, BTK, CALM1, CD19, CD22, CD79A, CD79B, CHUK, DOK3, FOS, FYN, GRB2, IKBKB, IKBKG, INPP5D, Immunoglobulin delta heavy chain, Immunoglobulin kappa light chain, Immunoglobulin lambda-1 light chain, Immunoglobulin mu heavy chain, JUN, LAT, LYN, MAP2K1, MAP2K2, MAPK1, MAPK3, NFATC1, NFATC2, NFKB1, PDPK1, PIK3CA, PIK3R1, PLCG1, PLCG2, PPP3CA, PPP3R1, PRKCA, PTEN, RELA, SH2B1, STAT5A, SYK